Organism: Homo sapiens

Receptors in cell-cell communication lists:
1. SLC27A2 (Long-chain fatty acid transport protein 2): listed by MEBOCOST; metabolite transporter

Ligand: Tetracosanoic acid